Compound: 2-Hydroxymuconate
KEGG compound C02501

## Properties
- Formula: C6H6O5
- Exact mass: 158.0215
- Mol weight: 158.11

## Reactions
- 2-Hydroxymuconate semialdehyde + NAD+ + H2O <=> 2-Hydroxymuconate + NADH + H+ (R02762, EC 1.2.1.85)
- 2-Hydroxymuconate <=> gamma-Oxalocrotonate (R03966, EC 5.3.2.6)
- 2-Hydroxy-6-oxo-6-(2-hydroxyphenoxy)-hexa-2,4-dienoate + H2O <=> 2-Hydroxymuconate + Catechol (R05361, EC 3.7.1.-)
- 3-Sulfocatechol + Oxygen + H2O <=> 2-Hydroxymuconate + Sulfite (R07795, EC 1.13.11.2)
- 2-Aminomuconate + H2O <=> 2-Hydroxymuconate + Ammonia (R11532, EC 3.5.99.11)

## Pathways
- Benzoate degradation (map00362)
- Dioxin degradation (map00621)
- Metabolic pathways (map01100)
- Microbial metabolism in diverse environments (map01120)
- Degradation of aromatic compounds (map01220)

## Modules
- Catechol meta-cleavage, catechol => acetyl-CoA / 4-methylcatechol => propanoyl-CoA (M00569)

## Cross-references
- PubChem: 5513
- ChEBI: 64016 64037
- J-GLOBAL: J708.847G
